a cis-delta5-3-oxo-C24:1-[acp] (cpd28461) in ModelSEED biochemistry

formula C38H68N3O10PR2S, charge 0; SMILES *[NH2+][C@@H](COP(=O)([O-])OCC(C)(C)[C@@H](O)C(=O)NCCC(=O)NCCSC(=O)CC(=O)C/C=C\CCCCCCCCCCCCCCCCCC)C(*)=O

Synonyms: a (5Z)-3-oxotetracos-5-enoyl-[acp]; cis-delta5-3-oxo-lignoceroyl-ACPs

MetaCyc cis-delta5-3-oxo-lignoceroyl-ACPs

Formed in:
- Malonyl-acyl-carrierprotein- + a cis-docos-3-enoyl-[acp] <=> CO2 + Holo-ACP-Synthases + a cis-delta5-3-oxo-C24:1-[acp] (rxn26599, EC 2.3.1.41)
- Malonyl-acyl-carrierprotein- + a cis-docos-3-enoyl-[acp] <=> CO2 + ACP + a cis-delta5-3-oxo-C24:1-[acp] (rxn41485, EC 2.3.1.cu)
Consumed in:
- NADPH + H+ + a cis-delta5-3-oxo-C24:1-[acp] <=> NADP + a cis-delta5-3-hydroxyC24:1-[acp] (rxn26696, EC 1.1.1.100)